Ortholog: kelch-like protein 22
KEGG ortholog K10459
Symbol: KLHL22, KELCHL

Functional classification:
- KEGG Orthology (KO) > Brite Hierarchies > Protein families: genetic information processing > Ubiquitin system
- Ubiquitin system > Ubiquitin ligases (E3) > Multi subunit type E3 > Cul3 complex > Adoptor and target recognizing subunit (BTB)

Genes in model organisms:
- Homo sapiens (human): KLHL22
- Mus musculus (house mouse): Klhl22
- Rattus norvegicus (rat): Klhl22
- Danio rerio (zebrafish): klhl22

References:
- Beck J et al. Ubiquitylation-dependent localization of PLK1 in mitosis. Nat Cell Biol 15:430-9 (2013) doi:10.1038/ncb2695
